uncharacterized protein
KEGG ortholog K06873

Functional classification:
KEGG Orthology (KO) > Not Included in Pathway or Brite > Poorly characterized > Function unknown

Genes in model organisms:
Synechocystis sp. PCC 6803: slr0039

Cross-references:
COG: COG0857
